RHEA:70555: exo-acting protein-alpha-N-acetylgalactosaminidase

Enzyme classification: EC 3.2.1.217, exo-acting protein-alpha-N-acetylgalactosaminidase
Equation: a 3-O-[N-acetyl-alpha-D-galactosaminyl]-L-seryl-[protein] + H2O = N-acetyl-D-galactosamine + L-seryl-[protein]
Participants:
- a 3-O-[N-acetyl-alpha-D-galactosaminyl]-L-seryl-[protein]: GENERIC:12788; reactive part a 3-O-[N-acetyl-alpha-D-galactosaminyl]-L-serine residue (CHEBI:53604)
- H2O [water]: CHEBI:15377; formula H2O, charge 0; SMILES O
- N-acetyl-D-galactosamine: CHEBI:28037; formula C8H15NO6, charge 0; SMILES CC(=O)N[C@H]1C(O)O[C@H](CO)[C@H](O)[C@@H]1O
- L-seryl-[protein]: GENERIC:9863; reactive part L-serine residue (CHEBI:29999)
Reaction SMILES (left to right): *N[C@@H](CO[C@H]1O[C@H](CO)[C@H](O)[C@H](O)[C@H]1NC(C)=O)C(*)=O.[H]O[H]>>CC(=O)N[C@H]1C(O)O[C@H](CO)[C@H](O)[C@@H]1O.*N[C@@H](CO)C(*)=O
Status: approved, chemically balanced.
Cross-references: MetaCyc RXN-22907

Literature: PMID:32367553, PMID:34826537, PMID:31530641, PMID:33742736
